SEC14L2 (SEC14-like 2 (S. cerevisiae))
Signalling relations curated in SPIKE. Organism: Homo sapiens.

Interacts with: UBQLN4 (Y2H) [PMID 16713569]; SRSF1 [PMID 15184380]; DHX9 [PMID 10924507]